paraherquonin biosynthetic gene cluster (FunBGCs FBGC00013)

Organism: Penicillium brasilianum NBRC 6234
Core enzymes: NR-PKS, TC (Pyr4), PT (UbiA)

Genes, in cluster order
- prhA (BAV69302.1; 301 aa, -): 2OG-Fe(II)-dependent dioxygenase PrhA
- prhB (BAV69303.1; 489 aa, -): cytochrome P450 monooxygenase PrhB
- prhC (BAV69304.1; 174 aa, -): isomerase PrhC
- prhD (BAV69305.1; 511 aa, -): cytochrome P450 monooxygenase PrhD
- prhE (BAV69306.1; 316 aa, -): UbiA-like prenyltransferase PrhE
- prhF (BAV69307.1; 476 aa, +): FAD-dependent monooxygenase PrhF
- prhG (BAV69308.1; 589 aa, +): major facilitator superfamily transporter PrhG
- prhH (BAV69309.1; 245 aa, -): terpene cyclase PrhH
- prhI (BAV69310.1; 257 aa, -): short-chain dehydrogenase/reductase PrhI
- prhJ (BAV69311.1; 641 aa, +): FAD-dependent monooxygenase PrhJ
- prhK (BAV69312.1; 646 aa, +): FAD-dependent monooxygenase PrhK
- prhL (BAV69313.1; 2475 aa, -): polyketide synthase PrhL
- prhM (BAV69314.1; 279 aa, +): methyltransferase PrhM
- prhN (BAV69315.1; 502 aa, +): cytochrome P450 monooxygenase PrhN

References: PMID 27602587, doi:10.1021/jacs.6b08424